# GPR15
Type: protein
Organism: Homo sapiens
Identifier: P49685
Protein name: G protein-coupled receptor 15

Curated causal relations that act on it:
1. hsa-miR-1225-5p (microRNA) represses the expression of GPR15 by post transcriptional regulation.
  Evidence (PMID 33708462; Homo sapiens, HCT-116 cell): The results reveal that miR-1225 is down-regulated in colorectal cancer alleviating the post-transcriptional suppression of GPR15 resulting in higher GPR15 expression. The latter enhances the colorectal cancer cell proliferation, migration, and invasion.